Marek's disease virus interleukin 8 homolog
KEGG ortholog K22625
Symbol: vIL8
